NAD biosynthesis

Organism: Pseudomonas aeruginosa PAO1
Source: PAMDB

Proteins
NH(3)-dependent NAD(+) synthetase (nadE, PA4920); Nicotinate-nucleotide adenylyltransferase (nadD, PA4006); Quinolinate synthase A (nadA, PA1004)

Metabolites
Oxygen; Phosphate; Dihydroxyacetone phosphate; L-Aspartic acid; Carbon dioxide; Water; Quinolinic acid; Pyrophosphate; Hydrogen peroxide; Phosphoribosyl pyrophosphate; Ammonium; Adenosine monophosphate; Hydrogen Ion; Adenosine triphosphate; L-Glutamine; NAD; Iminoaspartic acid; Nicotinic acid adenine dinucleotide; L-Glutamic acid